# The Ink Copolymer Membrane (ICM) Family (TC 1.D.263)

Transporter Classification Database family. Class 1: Channels/Pores; subclass 1.D: Non-Ribosomally Synthesized Channels.

The Ink Copolymer Membrane (ICM) Family Multifunctional, nanostructured membranes hold promise for overcoming permeability-selectivity trade-offs and enhancing membrane durability in challenging molecule separations (Liu et al. 2024). Following the fabrication of copolymer membranes, additive manufacturing technologies can introduce reactive inks onto substrates to modify pore wall chemistries. However, large-scale implementation is hindered by a lack of systematic optimization. This challenge is addressed by elucidating the membrane functionalization mechanisms and optimal manufacturing conditions using a copper(I)-catalyzed azide-alkyne cycloaddition (CuAAC) "click" reaction. Leveraging a data science toolkit (e.g., nonlinear regression, uncertainty quantification, identifiability analyses, model selection, and design of experiments), developed two mathematical models: (1) algebraic equations to predict equilibrium concentrations after preparing reactive inks by mixing copper sulfate, ascorbic acid (AA), and an alkynyl-terminated reactant; and (2) reaction-diffusion partial differential equations (PDEs) to describe the functionalization process. The ink preparation chemistry with side reactions was validated through pH and UV-vis measurements, while the diffusion and kinetic parameters in the PDE model were calibrated using time-series conversion of the azide moieties inferred from Fourier-transform infrared spectroscopy. This modeling framework avoids redundant experimental efforts and offers a functionalization protocol for scaling up designs. Ink optimization problems were proposed to reduce the use of expensive and environmentally insulting ink materials, i.e., Cu(II), while ensuring the desired chemical distributions. With optimal ink formulation Cu(II)/AA/alkyne = 1:1:2 identified, trade-offs between Cu(II) usage and functionalization time were used; for example, in continuous roll-to-roll manufacturing with a conserved functionalization bath setup, the optimal operational conditions to achieve ≥90% functionalization enabled at least a 20% reduction in total copper investment compared to previous experimental results. The data science-enabled ink optimization framework is extendable for on-demand multifunctional membranes in numerous future applications such as metal recovery from wastewater and brine (Liu et al. 2024).